RHEA:54760: pyridinium-3,5-dicarboxylate mononucleotide + ATP + H(+) = 5-carboxy-1-(5-O-phospho-beta-D-ribofuranosyl)pyridinium-3-carbonyl adenylate + diphosphate

Left side:
- pyridinium-3,5-dicarboxylate mononucleotide [pyridinium-3,5-biscarboxylate mononucleotide(3−)]: CHEBI:137353; formula C12H11NO11P, charge -3; SMILES O=C([O-])c1cc(C(=O)[O-])c[n+]([C@@H]2O[C@H](COP(=O)([O-])[O-])[C@@H](O)[C@H]2O)c1
- ATP [ATP(4−)]: CHEBI:30616; formula C10H12N5O13P3, charge -4; SMILES Nc1ncnc2c1ncn2[C@@H]1O[C@H](COP(=O)([O-])OP(=O)([O-])OP(=O)([O-])[O-])[C@@H](O)[C@H]1O
- H(+) [hydron]: CHEBI:15378; formula H, charge 1; SMILES [H+]
Right side:
- 5-carboxy-1-(5-O-phospho-beta-D-ribofuranosyl)pyridinium-3-carbonyl adenylate [5-carboxy-1-(5-O-phosphono-β-D-ribofuranosyl)pyridinium-3-carbonyl adenylate(3−)]: CHEBI:137355; formula C22H23N6O17P2, charge -3; SMILES Nc1ncnc2c1ncn2[C@@H]1O[C@H](COP(=O)([O-])OC(=O)c2cc(C(=O)[O-])c[n+]([C@@H]3O[C@H](COP(=O)([O-])[O-])[C@@H](O)[C@H]3O)c2)[C@@H](O)[C@H]1O
- diphosphate [diphosphate(3−)]: CHEBI:33019; formula HO7P2, charge -3; SMILES O=P([O-])([O-])OP(=O)([O-])O
Reaction SMILES (left to right): O=C([O-])C1=CC(C(=O)[O-])=C[N+]([C@@H]2O[C@H](COP(=O)([O-])[O-])[C@@H](O)[C@H]2O)=C1.NC1=NC=NC2=C1N=CN2[C@@H]1O[C@H](COP(=O)([O-])OP(=O)([O-])OP(=O)([O-])[O-])[C@@H](O)[C@H]1O.[H+]>>NC1=NC=NC2=C1/N=C\N2[C@@H]1O[C@H](COP(=O)([O-])OC(=O)C2=CC(C(=O)[O-])=C[N+]([C@@H]3O[C@H](COP(=O)([O-])[O-])[C@@H](O)[C@H]3O)=C2)[C@@H](O)[C@H]1O.O=P([O-])([O-])OP(=O)([O-])O
Status: approved, chemically balanced.
Cross-references: MetaCyc RXN-19043
Comment: RHEA:54760 part of RHEA:54788

Literature: PMID:27114550
